Organism: Bifidobacterium longum subsp. infantis (strain ATCC 15697 / DSM 20088 / JCM 1222 / NCTC 11817 / S12)

Member: Phosphatidylglycerol--prolipoprotein diacylglyceryl transferase, gene lgt (Blon_1369), UniProt B7GRM7, EC 2.5.1.145
  L-cysteinyl-[prolipoprotein] + a 1,2-diacyl-sn-glycero-3-phospho-(1'-sn-glycerol) = an S-1,2-diacyl-sn-glyceryl-L-cysteinyl-[prolipoprotein] + sn-glycerol 1-phosphate + H(+) [RHEA:56712]
  Location: Cell membrane; Multi-pass membrane protein
  Function: Catalyzes the transfer of the diacylglyceryl group from phosphatidylglycerol to the sulfhydryl group of the N-terminal cysteine of a prolipoprotein, the first step in the formation of mature lipoproteins.
  Evidence for the pathway: by sequence model

Pathway: lipoprotein biosynthesis (diacylglyceryl transfer) (protein modification) in Bifidobacterium longum subsp. infantis (strain ATCC 15697 / DSM 20088 / JCM 1222 / NCTC 11817 / S12).
